KRT9: innate immunity interactions
Curated in InnateDB. Organism: Homo sapiens.

- ADRB2 physically associates with KRT9 (physical association). coimmunoprecipitation, epithelial cell, embryonic kidney cell line, PMID 23798571